Ortholog: aldose-6-phosphate reductase (NADPH2)
KEGG ortholog K00085
EC: 1.1.1.200

Functional classification:
- KEGG Orthology (KO) > Not Included in Pathway or Brite > Unclassified: metabolism > Enzymes with EC numbers
- Enzymes > 1. Oxidoreductases > 1.1  Acting on the CH-OH group of donors > 1.1.1  With NAD+ or NADP+ as acceptor > 1.1.1.200  aldose-6-phosphate reductase (NADPH)

Cross-references:
- GO: 0047641

References:
- Kanayama Y et al. Nucleotide Sequence of a cDNA Encoding NADP-Sorbitol-6-Phosphate Dehydrogenase from Apple. Plant Physiol 100:1607-8 (1992) doi:10.1104/pp.100.3.1607
